Terpenoid metabolism

Organism: Theileria parva Muguga
Source: Library of Apicomplexan Metabolic Pathways (LAMP)

Enzymes:
- Methyltransferase, MiaB; EC Number: 2.1.1.-; Gene id: TP04_0588
- Farnesylpyrophosphate synthase (Dimethylallyl-PP transferase/Geranyl transferase); EC Number: 2.5.1.1; 2.5.1.10; Gene id: TP03_0857
- Protein farnesyltransferase; EC Number: 2.5.1.29; 2.5.1.58; Gene id: TP02_0810
- trans-pentaprenyltranstransferase/trans-hexaprenyltranstransferase/trans-octaprenyltranstransferase; EC Number: 2.5.1.30; 2.5.1.82; 2.5.1.84; Gene id: TP03_0238
- di-trans,poly-cis-decaprenylcistransferase; EC Number: 2.5.1.31; Gene id: TP03_0421
- Protein geranylgeranyltransferase type I; EC Number: 2.5.1.59; Gene id: TP03_0500
- Protein geranylgeranyltransferase type II; EC Number: 2.5.1.60; Gene id: TP04_0873
- tRNA isopentenyltransferase; EC Number: 2.5.1.75; Gene id: TP01_0445
- Inorganic diphosphatase; EC Number: 3.6.1.1; Gene id: TP02_0061

Terpenoids are produced from the 5-carbon isoprene units, isopentenyl diphosphate and dimethylallyl diphosphate. The pathway which produces the 5-carbon isoprene units is absent is Cryptosporidium species and need to be acquired from host. Terpenoids are used as precursors for production of sterols and steroids in animals. Some proteins have terpenoid moieties attached to them in order to enhance their attachment to membranes. This pathway produces polyprenyl pyrophosphate, undecaprenyl pyrophosphate and prenylated proteins such as S-geranylgeranyl protein as the end products of the pathway. This pathway is identical to the pathways of Plasmodium falciparum and Toxoplasma gondii.

Sources and fates of metabolites:
- substrate S-adenosylmethionine, from Methionine metabolism
- product S-adenosylhomocysteine, used in Methionine metabolism
- substrate Dimethylallyl-PP, from Isoprenoids metabolism
- substrate Isopentenyl-PP, from Isoprenoids metabolism
